ethanol degradation II

Organism: Homo sapiens
Source: HumanCyc (Pathway Commons 12) PWY66-21

This ethanol degradation pathway begins with conversion of ethanol to acetaldehyde by cytosolic alcohol dehydrogenase. The resulting acetaldehyde passes into the mitochondrial compartment where it is converted to acetate (by mitochondrial aldehyde dehydrogenase). Should acetate be activated to acetyl-CoA within the liver, it would not be oxidized by the Krebs cycle because of the prevailing high ratio of NADH + H / NAD+ within the liver mitochondrial matrix. Consequently, acetate leaves the mitochondrial compartment and the hepatocyte to be metabolised by extra-hepatic tissues. Extrahepatic tissues take up acetate where it is converted to acetyl-CoA (PMID 11420176). Four distinct human ethanol degradation pathways have been described - three oxidative pathways and one nonoxidative pathway. All oxidative pathways mediate the oxidation of ethanol to acetaldehye which is then oxidized to acetate for subsequent extra-hepatic activation to acetyl-CoA (PMID 11420176). Oxidative pathways are differentiated based on the enzyme/mechanism by which ethanol is oxidized to acetaldehyde. The present pathway utilizes cytoplasmic alcohol dehydrogenase with the other two oxidative pathways utilizing endoplasmic reticulum Microsomal Ethanol Oxidizing System (MEOS) and peroxisomal catalase, respectively. MEOS is also known as Cytochrome P450 2E1. The nonoxidative pathway is less well characterized but produces fatty acid ethyl esters (FAEEs) as primary end products (PMID 12456329). Oxidative and nonoxidative pathways have been demonstrated in a range of tissues including gastric, pancreatic, hepatic and lung. Inhibition of oxidative ethanol degradation pathways raises both hepatic and pancreatic FAEE levels demonstrating that oxidative and nonoxidative pathways are alternative metabolically linked pathways. Pancreatic ethanol metabolism occurs predominantly by the nonoxidative pathway but oxidative routes to acetaldehyde have also been demonstrated in the pancreas - the cytochrome P450 2E1 & alcohol dehydrogenase pathways (PMID 12870777). Ethanol metabolism occurs predominantly in the liver and the resulting oxidative metabolite acetaldehyde is thought to play a role in alcohol induced liver injury. Additionally, there is now solid evidence that FAEEs also play a role in alcoholic pancreatitis (PMID 12065293). Blood and organ levels of FAEEs are raised by ethanol consumption with the highest concentration observed in the pancreas. FAEE generation from ethanol is greater in the pancreas than in any other organ suggesting that the pancreatic pathway contributes to raised blood and organ FAEE levels (PMID 12065293). Under conditions of acute ethanol consumption, the majority of ethanol is degraded by the hepatic oxidative pathways predominantly the alcohol dehydrogenase mediated pathway. However, under conditions of chronic ethanol consumption, hepatic MEOS activity and nonoxidative pathways are induced and quantitatively make a greater contribution to ethanol catabolism. The stimulatory effect of ethanol on Cytochrome P450 2E1 levels results in increased oxygen consumption, production of excess free radicals and increased metabolism of ethanol, vitamin A and testosterone - the chronic effects of which contribute to depletion of antioxidative activity. Antioxidative deficiency (glutathione, vitamin E, phosphatidylcholine) and excess free radicals are believed to subsequently contribute to the progression of alcoholic liver disease (PMID 12901271). Polymorphic loci for genes encoding enzymes of ethanol degradation pathways have been identified and resulting variant isoenzymes characterized and found to exhibit distinct kinetic properties. Indeed, genetically determined differences in ethanol metabolism may, in part, account for the variability of individual susceptibility to the physical complications of alcohol abuse (PMID 3519419).

Steps in order:

(1) ethanol + NAD+ ↔ acetaldehyde + NADH + H+
ethanol + NAD+ => NADH + H+ + acetaldehyde
Takes place in: cytosol
Catalyst: alcohol dehydrogenase 2; inhibited by a sulfoxide; inhibited by N-isopropylformamide; inhibited by 4-methylpyrazole (EC 1.1.1.1)
Where:
  alcohol dehydrogenase 2 = complex of 2 alcohol dehydrogenase beta subunit (ADH1B)
  a sulfoxide = sulfoxide
  4-methylpyrazole = fomepizole
Evidence (PubMed): 12726989
Next: step 2

(2) acetaldehyde + NAD+ + H2O → acetate + NADH + 2 H+
H2O + NAD+ + acetaldehyde => acetate + NADH + 2 H+
Takes place in: cytosol
Catalyst: ALDHI | Fatty aldehyde dehydrogenase (ALDH3A2) [membrane] (EC 1.2.1.3)
Where:
  ALDHI = complex of 4 mitochondrial aldehyde dehydrogenase subunit (ALDH2)
Evidence (PubMed): 10631996
Next: step 3

(3) acetate + ATP + coenzyme A → acetyl-CoA + AMP + diphosphate
acetate + ATP + coenzyme A => diphosphate + acetyl-CoA + AMP
Takes place in: cytosol
Catalyst: Acyl-CoA synthetase short-chain family member 3, mitochondrial (ACSS3) [cytoplasm] | Acetyl-coenzyme A synthetase 2-like, mitochondrial (ACSS1) [mitochondrion] | ACS (ACSS2); inhibited by acetoacetate; inhibited by propanoate | ACS (ACSS2) (EC 6.2.1.1)
Evidence (PubMed): 10843999

Members (6): ACSS1, ACSS2, ACSS3, ADH1B, ALDH2, ALDH3A2